Reaction: 50 alpha-D-glucose (MNXM1105027) + 250 D-glucopyranose 1-phosphate (MNXM1364212) = Starch n=300 repeat units (80 repeat units amylose, 220 repeat units amylopectin, corresponds to maize starch) (MNXM146233) + 250 phosphate (MNXM9) + 49 H2O (WATER)
Not balanced or not checked.
Compounds:
- alpha-D-glucose (MNXM1105027; chebi:17925), C6H12O6, charge 0, SMILES OC[C@H]1O[C@H](O)[C@H](O)[C@@H](O)[C@@H]1O
- D-glucopyranose 1-phosphate (MNXM1364212; chebi:57629), C6H11O9P, charge -2, SMILES O=P([O-])([O-])OC1O[C@H](CO)[C@@H](O)[C@H](O)[C@H]1O
- Starch n=300 repeat units (80 repeat units amylose, 220 repeat units amylopectin, corresponds to maize starch) (MNXM146233; biggM:starch300)
- phosphate (MNXM9; chebi:43474), HO4P, charge -2, SMILES [H]OP(=O)([O-])[O-]
- H2O (WATER; mnx:WATER), H2O, charge 0, SMILES [H]O[H]

The same reaction in each source database:
- BiGG: 250 D-Glucose 1-phosphate + 50 Alpha-D-glucose = 49 H2O H2O + 250 Phosphate + Starch n=300 repeat units (80 repeat units amylose, 220 repeat units amylopectin, corresponds to maize starch)

Names: Degradation of starch300 by phosphorylase, amylase, dextrinase, maltase (chloroplast), 1:5 glc-A:g1p (dark-dep rxn)

Source identifiers: BiGG STARCH300DEGR2A
MetaNetX MNXR104592
